MNXR130574: glucuronosyltransferase

Reaction: UDP + trans-Androsterone beta-D-glucuronide = UDP-alpha-D-glucuronate + trans-Androsterone
Not balanced or not checked.
Compounds:
- UDP (MNXM1102128; chebi:58223), C9H11N2O12P2, charge -3, SMILES O=C1C=CN([C@@H]2O[C@H](COP(=O)([O-])OP(=O)([O-])[O-])[C@@H](O)[C@H]2O)C(=O)N1
- trans-Androsterone beta-D-glucuronide (MNXM169283; sabiorkM:26658)
- UDP-alpha-D-glucuronate (MNXM1104890; chebi:58052), C15H19N2O18P2, charge -3, SMILES O=C1C=CN([C@@H]2O[C@H](COP(=O)([O-])OP(=O)([O-])O[C@H]3O[C@H](C(=O)[O-])[C@@H](O)[C@H](O)[C@H]3O)[C@@H](O)[C@H]2O)C(=O)N1
- trans-Androsterone (MNXM165189; sabiorkM:25181), C19H30O2, charge 0, SMILES CC12CCC3C(CCC4CC(O)CCC43C)C1CCC2=O
EC numbers: 2.4.1.17 (glucuronosyltransferase)

The same reaction in each source database:
- SABIO-RK 11531: UDPglucuronate + trans-Androsterone = UDP + trans-Androsterone beta-D-glucuronide
